Morphology of bipolar cell types and rod signaling pathways
Decoding the roles of bipolar, amacrine, and horizontal cells. Abdul Rhman Hassan, et al. Handb Clin Neurol. 2026;217(NA). PMC13248563, F2

Morphology of bipolar cell types and rod signaling pathways. (A) The primate retina exhibits 12 types of bipolar cells. Six types of diffuse bipolar cells (DB1-6), flat and invaginating midget bipolar cells (FMB & IMB), a blue bipolar cell (BB), and a giant bipolar cell (GB) are shown. The figure is adapted with permission from Tsukamoto and Omi (2016). (B) Representative bipolar cells in mice: type 3 (left) and type 5 (right). (C) Mouse retina contains 15 types of bipolar cells (BC): BC1 through BC4 are OFF BCs (orange), BC5 through BC9 are ON BCs (purple), and a rod bipolar cell (RBC, blue). Adapted with permission from Shekhar et al (2016). (D) A schematic showing rod signaling pathways: (D-1) Primary rod-signaling pathway. Rod signals travel through rod bipolar cells (RBC), their axon terminals, and reach AII amacrine cells. AII cells transmit the signal through Gap junctions (yellow star) to the ON cone bipolar cells (ON CBC) (indicated by red arrows). Simultaneously, AIIs provide chemical synaptic input to OFF cone bipolar cells (OFF CBC) (indicated by black arrows), which then relay the signal to ganglion cells (GC). (D-2) Secondary rod-signaling pathway. Inputs from rods are transmitted directly to cones through Gap junctions (rod-cone coupling, yellow stars). Cones mediate rod signals to ON (red arrows) and OFF (cyan arrows) CBC, which subsequently transmit the signal to GC. (D-3) Tertiary rod-signaling pathway. Rod signals are transmitted directly to OFF CBC, which in turn relays the signal to GC (cyan arrows)
